Ortholog: cyclo-DOPA 5-O-glucosyltransferase
KEGG ortholog K15776
Symbol: CDOPA5GT
EC: 2.4.1.-

Reactions catalysed
2-Carboxy-2,3-dihydro-5,6-dihydroxyindole + UDP-glucose <=> cyclo-Dopa 5-O-glucoside + UDP (R08816)

Pathways
Betalain biosynthesis (map00965)
Metabolic pathways (map01100)
Biosynthesis of secondary metabolites (map01110)

Modules
Betacyanin biosynthesis, L-tyrosine => amaranthin (M00961)

Functional classification
Enzymes > 2. Transferases > 2.4  Glycosyltransferases > 2.4.1  Hexosyltransferases > 2.4.1.-

Cross-references
RN: R08816
CAZy: GT1

References
Sasaki N et al. Isolation and characterization of cDNAs encoding an enzyme with glucosyltransferase activity for cyclo-DOPA from four o'clocks and feather cockscombs. Plant Cell Physiol 46:666-70 (2005) doi:10.1093/pcp/pci064
